Schematic illustration of W1302 alleviating learning impairments induced by hypoperfusion with hypertension through the NO-regulated NFKB signaling pathway and mitochondrial function preservation
2-(4-Methylthiazol-5-yl) Ethyl Nitrate Hydrochloride Ameliorates Cognitive Impairment via Modulation of Oxidative Stress and Nuclear Factor Kappa B (NF-κB) Signaling Pathway in Chronic Cerebral Hypoperfusion-Associated Spontaneously Hypertensive Rats. Jiang Li, et al. Antioxidants (Basel). 2024 May;13(5). PMC11117566, F5

A schematic illustration of W1302 alleviating learning impairments induced by hypoperfusion with hypertension through the NO-regulated NF-κB signaling pathway and mitochondrial function preservation. In this schematic diagram, SHR-2VO rats, a VaD model associated with spontaneous hypertension, significantly increase pIκB, pNF-κB, iNOS and TNF-α levels, which further damage mitochondrial function and increases oxidative stress. W1302 activated NO/cGMP and further inhibited the NF-κB signaling pathway, decreasing inflammatory factors such as TNF-α and iNOS levels, and protecting cells from mitochondria damage

Candidate Homo sapiens genes, from OCR of the figure and alias matching: TIMP1, RELA, SYT1, GORASP1, WNK1, NFKB1, NOS2, ISYNA1, MMP1, MMP2, MMP3, MMP7, MMP8, MMP9, MMP10, MMP11, MMP12, MMP13, MMP14, MMP15, MMP16, MMP17, MMP19, MMP20, MMP21, MMP23B, MMP24, MMP25, MMP26, MMP27, MMP28, ATP8A2, IK, DYRK3
